Reaction class: S1a-S3a:*-S4a:S3a-S3a
KEGG reaction class RC03529 (atom-type changes at the reaction centre, the different atoms and the matched atoms)

[Substrate-product pairs]
[SoxY protein]-S-sulfosulfanyl-L-cysteine / [SoxY protein]-S-sulfanyl-L-cysteine

[Reactions]
[SoxY protein]-S-sulfosulfanyl-L-cysteine + H2O <=> [SoxY protein]-S-sulfanyl-L-cysteine + Sulfate (R12096)
